Pathway figure: Upregulation of SESN2 under ERS and its protective effect on ERS-associated cell death
Paper: Sestrin2: Its Potential Role and Regulatory Mechanism in Host Immune Response in Diseases. Li-Xue Wang, et al. Front Immunol. 2019;10:2797. PMC6904332, F3
Text mining of the figure suggests these Homo sapiens genes: TG, ATF6, TRAF2, ELF2, EIF2A, XBP1, ATF4, SESN2

Caption: Upregulation of SESN2 under ERS and its protective effect on ERS-associated cell death. Under conditions of stress, ERS is activated due to accumulation of unfolded or misfolded proteins within ER lumen, and then the three branches of the ERS pathway involving PERK (via eIF2α and ATF4), IRE1 (through XBP1, TRAF2, and JNK), and ATF6 upregulate SESN2 expression. SESN2 exerts homeostatic feedback to attenuate the ERS response or ERS-induced cell death. Overexpression of SESN2 reduces ERS-related cell death, while knockout of SESN2 exacerbates the extent of ERS, which results in enhanced ERS-mediated cell apoptosis. Tm, tunicamycin; Tg, thapsigargin; PAMPs, pathogen-associated molecular patterns; DAMPs, damage-associated molecular patterns; PERK, PER-like endoplasmic reticulum kinase; eIF2α, eukaryotic translation initiation factor 2α; ATF4, activating transcription factor 4; IRE1, inositol-requiring enzyme 1; XBP1, X-box binding protein 1; TRAF2, TNF-α receptor-associated factor 2; ASK-1, apoptosis signal-regulating kinase 1; JNK, c-Jun N-terminal kinase; ATF6, activating transcription factor 6; CHOP, C/EBP homologous protein.
